Organism: Homo sapiens
Source: DIANA-TarBase

Experimentally supported targets (79):
ADNP, AFAP1, AHNAK, AMOTL1, ANAPC11, ANKRD17, ATP5F1B, CCNJ, CDC6, CDCP1, CHD2, CNST, CSNK1A1, DENND4B, DIP2B, DST, EMP1, ERC1, FBXL5, FNBP4, FOXP1, FSTL1, GSPT1, H3C3, HIF1A,
IFNGR2, ILF3, JMJD1C, LTBP1, MGA, MKI67, MSH6, MTR, MYH9, MYO1B, NAT9, NFAT5, NUCKS1, NUCLEOLIN, OGDH, PALLD, PALM2AKAP2, PDHB, PEDS1-UBE2V1, PHF20L1, PJA2, POGZ, PRKDC, PRRX1, RAB2A,
RAPH1, RBM14, RNF111, RNF213, SACS, SARS1, SASH1, SH3PXD2A, SMAD2, SNRNP200, SP3, SPTBN1, SQSTM1, SRRM2, STAM2, STIP1, SUCLG1, TASOR2, TLN1, TMEM59, TRIM32, TRRAP, TSC22D2, UAP1, VPS41,
WNK1, XPO6, YARS1, ZFAND3

microRNA: hsa-miR-370-3p
